# GCN4 regulon (part 11 of 13)

Organism: Saccharomyces cerevisiae S288c
Source: YEASTRACT+
Targets: 6617 genes: 1210 with DNA binding evidence, 6584 with expression evidence, 1177 with both
Sign: positive means that the factor raises the gene's expression

LYP1, RPA49, CRS1, VPS75, CWC25, NAR1, LAP3, URE2, JJJ1, POP1, ADE12, YNL190W, IPI3, PBR1, RHO5, YNL179C, RPS3, NOP13, APC1, RIA1, YCK2, RPC31, PGA2, MEP2, AAH1,
FPR1, KRE33, NRK1, NAF1, NMA111, NCS2, MLS1, DMA2, RPC19, DBP2, CYB5, NOP15, LEU4, RPS7B, YNL095C, IMP4, FKH2, RPL9B, YDJ1, GCD10, NOP2, COX5A, SFB2, YNL040W, IDH1,
NCE103, FAP1, RCM1, PYP1, HRB1, RLP7, CIT1, URK1, SMM1, ACC1, RCF2, MPP6, SOL1, DBP6, TRM112, LYS9, ESF2, BIO4, YNR064C, HPF1, PEX11, NOP8, RRP40, PPM2, ARG8,
CDC33, MED7, RPL25, TRM11, MCH4, YOL118C, SDD3, WRS1, TRM10, YPQ1, SPO21, ADH1, REX4, BRX1, PRS5, GPD2, ARG1, SPE2, PEX15, NOP12, RPS15, RPP2A, YOL036W, GAS5, MDM38,
TSR4, DIS3, TAT2, RCL1, RRP6, UTP23, SGT2, SFM1, DBP5, ETT1, NOB1, RPL3, BUD21, LPX1, TMA46, RKI1, RPS7A, CRC1, RAS1, LEU9, RPO31, RIO1, GCY1, ORT1, EFT1,
IDH2, PNO1, SEY1, GLN4, MSB1, LIP5, MCA1, MRM1, NOC2, RET1, NPT1, MCT1, ODC2, RPB8, RPL33B, DFR1, PUS7, SRL1, TUM1, TMA16, GCD1, GPN2, HRK1, PAC1, FSF1,
YTM1, RRP36, RRS1, CPA1, NOP58, DGK1, SFG1, PRO2, ALA1, TEA1, RPA43, RPA190, YOR342C, TYE7, REV1, PUT4, GDS1, PRT1, RPS12, MRS6, GPB1, GDH1, SAM4, DIM1, DIP5,
YPL264C, KEL3, FUM1, RPL36B, YAR1, SUI3, FAS2, YPL229W, NEW1, RPL1A, BMS1, PUS1, NIP7, TYW1, YIG1, CSM4, ETL1, POS5, OYE3, SVS1, CDC60, NOP53, RPL33A, ISU1, ODC1,
RPL5, TAF14, NAN1, IDI1, PEX25, CAR1, SSE1, ELP4, NOG1, SSU1, PDR12, NOP4, PMA2, CIP1, RRP12, CIT3, PDH1, RPA135, CMR3, HTS1, GLN1, VMA13, TIF5, TAH18, YMC1,
FCY1, ROX1, SPE3, TKL1, TEF1, MDM36, SRP54, RPC40, DBF20, MRD1, MRI1, YLH47, ANT1, RRP9, MEP3, RRP15, NOC4, ASN1, PIN3, TDA6, TIF3, DPM1, RPC82, QCR2, ECM1,
ACS1, GEM1, ERV46, CDC19, RBG1, FUN12, POP5, MAK16, PMT2, FUN30, EFB1, ERP1, YAT1, RTG3, ECM21, ATP1, BNA4, RPL32, MAP2, RPL23A, ALG3, YBL081W, ILS1, RPS8A, YBL071C,
AST1, PRS4, COR1, ECM13, FUI1, URA7, RIB1, PET9, YBL028C, NCL1, POP8, ACH1, UTP20, HTB2, HHF1, HHT1, FUR4, OLA1, YPK3, CDS1, RPL4A, HMT1, PDX3, ATP3, QDR3,
TCM62, FMP23, RPS11B, YRO2, TRM7, TIP1, BAP2, RPG1, UBC4, MIS1, SIP4, ARG3, TRL1, SCP160, PRY1, PRY3, NET1, PSF2, ARG2, TDH1, MTR4, HCA4, LYS20, LYS21, AAP1,
ADF1, BIO1

RNA-seq analysis - WT vs TF Deletion (indirect evidence; Srinivasan 2020, PMID 33378328). Strain CEN.PK. Condition: YPD grown cells were pelleted and washed once with MM. Washed cells were shifted to MM media and cells remained in this medium for ~1 hr. Transcription factor gene deletion. Genes positively regulated (1077):
SIF2, YMC2, VID24, SND3, LYS2, TEF2, GRS1, VMA2, MAK5, SUP45, ADH5, RTC2, RPB5, CNS1, TOS1, TYR1, UMP1, RPL21A, PGI1, SDS24, YBR220C, PDB1, MCX1, AAG1, YBR242W,
ENP1, HIS7, ARO4, TRS20, MTC4, RIB5, TAE1, MIC12, SHM1, REI1, EFM2, CTP1, KRR1, SPB1, APA1, MGR1, PDI1, HIS4, RNQ1, AGP1, ILV6, STP22, CIT2, ADY2, PGK1,
RBP95, HSP30, YCR023C, RIM1, RPS14A, ELO2, BUD23, RSC6, THR4, PWP2, YIH1, TAH1, RSA4, TUP1, YCR087C-A, FIG2, PHO13, SSB1, NOP6, NHP2, TRM8, GGC1, ARF1, VMA1, MRX19,
DLD2, GLT1, UGA3, SFA1, NRP1, FAP7, DMO2, SAS10, RPC53, NOP14, YDL144C, CCT4, BPL1, ARF2, RPP1B, EXP1, TRM3, GET3, SUB2, RPS16B, RPP1A, MDH3, RPL31A, IDP1, SYO1,
TSR1, MCH1, LHP1, KNH1, PRM7, DBP10, RTK1, GPM2, NOP1, RPT2, YRB1, SNQ2, RPL4B, FAL1, SES1, RPS11A, MRH1, LYS14, ARO3, KRS1, HEM13, BAP3, TPI1, UBC5, MAK21,
RPS13, RRP8, RRP1, RLI1, UBC13, ARX1, TRM1, DPB4, INO2, SWF1, ARO1, YDR133C, KGD2, GIR2, CPR1, RPA14, HOM2, ACL4, CWC15, TRM82, TAF10, SUP35, ATC1, SND1, CCT6,
RVB1, TCP1, RAD9, YDR222W, HTB1, ADK1, HEM1, RTN1, LYS4, AMD2, VHS1, HSP78, CIA1, PHM6, DPL1, SUR2, ATP5, BFR2, PRO1, GIC2, ASP1, UTP4, FCF1, YDR341C, HXT3,
SVF1, TRR1, TRP4, BCP1, ESF1, RPP2B, NKP1, ATO3, EFT2, UBA2, SXM1, UTP5, HPT1, RRP17, RPL12B, TIF35, NPL3, RPS17B, UTP6, GUK1, RMT2, RPL27B, JIP4, PHO8, RIB3,
IZH1, MZM1, PUF6, RPL37B, GNP1, CAB1, HSP31, YDR541C, CAN1, POL5, FRD1, GLY1, GDA1, RAD23, HYP2, BUD16, SNU13, GCN4, NOP16, PMI40, FMP52, NUG1, NTF2, PRO3, YAT2,
GCD11, MIG3, ARB1, GLN3, SAH1, TPA1, HOM3, HIS1, HMF1, FCY21, VHR2, ICL1, ARG56, VTC1, ALD5, ICP55, SER3, UTP7, ILV1, PTC2, TRP2, RPS8B, KAP123, SCS2, NSA2,
LCP5, VFA1, RPS26B, SPI1, MYG1, PAB1, GRX4, TMT1, PDA1, FMP32, SEC53, ACT1, TUB2, AGX1, CAF16, BUD27, FRS2, LPD1, WWM1, VTC2, SPB4, LOC1, HIS2, DUG1, BNA6,
KGD4, RET2, IRC7, HXK2, RAI1, GUS1, MTO1, ADE57, SDT1, COG1, NIF3, MDM34, CLG1, NCS6, POX1, ARO8, EMP24, GCN1, COX4, TPN1, YGL185C, ATG1, TOS3, ROK1, SUA5,
PEX14, INO80, ARO2, RPL9A, SEC27, RPL1B, MET13, RPS2, PRP43, YGL118C, ARO5, YGL114W, NSA1, ARC1, RPL28, LSG1, SRM1, NUP145, DBP3, SGF73, PKP2, SDS23, OLE1, RPT6, DST1,
RPL24A, CGR1, TRP5, PGD1, PIB2, PUF4, PMA1, EFM5, YGR017W, ERV1, GSC2, FMP48, ADE6, VHT1, YGR067C, PAC10, YGR079W, SLX9, TOM20, GCD2, UTP22, DRN1, VAS1, RRP46, NOP7,
CLD1, NUP57, MEP1, PPT1, ASN2, UTP8, SYF2, PRE9, ENP2, RPL24B, MTR3, NSR1, RTS3, TIF4631, YIP1, RBG2, RNR4, TYS1, HGH1, HIP1, PDX1, SKI6, SNG1, ELP2, CIR1,
YGR210C, ZPR1, SMI1, YHB1, PEX21, PFK1, SDA1, ENO1, MES1, FOL2, EFG1, SCW4, PXR1, ZUO1, BIO2, MAL13, EFM1, RPL8A, OCA5, RIM101, RPS20, OTU2, PRS3, STE20, RPL27A,
ARD1, ARG4, DED81, YHR020W, RPS27B, MAS2, THR1, YHI9, ERC1, YHR033W, BCD1, INM1, FSH1, CIC1, SSZ1, RRP3, SSF1, DYS1, RRP4, TRM5, ERG7, LRP1, RPF1, GAR1, HXT4,
HXT1, CIA2, FUR1, SPL2, RPL42B, DSE2, IMP3, YAP1801, MPC2, SOL3, DBP8, NMD3, ENO2, OYE2, GND1, IKI1, EGD2, UTP9, RIX1, CSS1, MCM10, CCT2, RPL16A, RRT14, SIM1,
HIS5, HPM1, BMT5, LYS12, YIL092W, UTP25, CAB2, YIL059C, TIR3, CFD1, IST3, PAN1, SQT1, YVH1, DAL2, DCG1, DAL3, LYS1, NRE1, REE1, NUC1, ACO2, PHO90, RPS22A, RPL39,
GON7, RPL17B, ERG20, CIS3, INO1, RPA34, TIM17, TIF2, URA2, GCD14, ALB1, RPE1, CCT7, UTP10, SAP185, RNR2, CCT3, VTC4, NOP9, CCT8, PRE3, MPP10, SUI2, TMA22, ILV3,
ESS1, BNA1, RAD26, URB2, ANB1, CYC1, RPA12, CCT5, LIA1, NPA3, MIR1, RPL43B, SFC1, JJJ3, SOD1, ADO1, CPA2, PXP2, NNF1, JHD2, ATP2, IBA57, RPS5, STR2, TTI2,
PMT4, MGM101, DAL5, YJR154W, SRY1, URA1, TRP3, UBA1, ADD66, LOS1, EAP1, DPH2, FAT3, FAS1, PRS1, RPL17A, EBP2, ELF1, RPS27A, GPM1, SDH1, RPT1, LTV1, SDH3, KTI12,
UTP11, HOT13, RRP14, TEF4, VMA5, DHR2, NUP100, FBA1, TMA19, OAR1, PHD1, YKL033W-A, MAE1, SKA1, MAK11, ATP7, PUT3, URB1, MRT4, RPL14A, AUR1, RPC37, GCN3, CAF4, GAP1,
UTH1, SHB17, UIP5, PLN1, TRM2, GLG1, TIF1, UTP30, LAS1, DRE2, SIS2, YKR075C, TRZ1, RPF2, NUP133, PRP16, SRP40, RPL40B, PCK1, BAS1, YBT1, GRC3, RIX7, ISA1, HIF1,
DPS1, SOF1, DRS1, NOC3, CMS1, RLP24, MEU1, IZH3, AAT2, PDC1, FCF2, NRS1, MNL2, FRS1, RPL22A, BMT6, SND2, FYV7, RFU1, BUD20, RPL10, EMP70, REA1, CCW12, DIP2,
PDC5, RRN5, STM1, YLR152C, ACS2, RPS31, UPS2, DPH5, CBF5, RPL37A, EMG1, HCR1, UPS1, PWP1, NOP56, PBA1, CCC1, RSA3, UTP13, BNA5, GPN3, MAP1, YEF3, DBP9, CTS1,
RPS30A, GCD7, GSP1, ACO1, STT4, NMA1, NUP2, SGD1, RPP0, RPL26A, TAL1, ILV5, ADE13, RPS22B, ELO3, FBP1, REH1, STE23, CCW14, DUS3, RPL31B, UTP21, INA1, YLR419W, URA4,
TSR2, MRPL4, RPS1A, RPL6B, FPR4, LEU3, YML131W, ERO1, PGA3, PHO84, ATR1, URA5, VPS9, YML096W, GIM5, UTP14, RPM2, TUB1, YML082W, DUS1, CPR3, WAR1, FPR3, RPL6A, RPS1B,
APT1, TRM9, BUD22, STB4, ARG80, ERB1, ARG7, ADH3, VBA1, UTP15, SNO1, SNZ1, ILV2, RPL15B, PKR1, STO1, ECM16, RRB1, GAT2, RPS16A, NDE1, TIF34, RPL36A, ICY1, GAS3,
GUA1, RRP5, RNT1, YHM2, ZRC1, FAA4, GTO3, TRM732, TIF11, TMA23, SCS7, DSK2, HAS1, ADH2, GAS1, PSE1, NIP1, UPA2, ELP6, ADH6, EMW1, SKP2, KRI1, RPS19B, RPL18B,
LYP1, RPA49, CRS1, VPS75, CWC25, NAR1, LAP3, URE2, JJJ1, POP1, ADE12, YNL190W, IPI3, PBR1, RHO5, YNL179C, RPS3, NOP13, APC1, RIA1, YCK2, RPC31, PGA2, MEP2, AAH1,
FPR1, KRE33, NRK1, NAF1, NMA111, NCS2, MLS1, DMA2, RPC19, DBP2, CYB5, NOP15, LEU4, RPS7B, YNL095C, IMP4, FKH2, RPL9B, YDJ1, GCD10, NOP2, COX5A, SFB2, YNL040W, IDH1,
NCE103, FAP1, RCM1, PYP1, HRB1, RLP7, CIT1, URK1, SMM1, ACC1, RCF2, MPP6, SOL1, DBP6, TRM112, LYS9, ESF2, BIO4, YNR064C, HPF1, PEX11, NOP8, RRP40, PPM2, ARG8,
CDC33, MED7, RPL25, TRM11, MCH4, YOL118C, SDD3, WRS1, TRM10, YPQ1, SPO21, ADH1, REX4, BRX1, PRS5, GPD2, ARG1, SPE2, PEX15, NOP12, RPS15, RPP2A, YOL036W, GAS5, MDM38,
TSR4, DIS3, TAT2, RCL1, RRP6, UTP23, SGT2, SFM1, DBP5, ETT1, NOB1, RPL3, BUD21, LPX1, TMA46, RKI1, RPS7A, CRC1, RAS1, LEU9, RPO31, RIO1, GCY1, ORT1, EFT1,
IDH2, PNO1, SEY1, GLN4, MSB1, LIP5, MCA1, MRM1, NOC2, RET1, NPT1, MCT1, ODC2, RPB8, RPL33B, DFR1, PUS7, SRL1, TUM1, TMA16, GCD1, GPN2, HRK1, PAC1, FSF1,
YTM1, RRP36, RRS1, CPA1, NOP58, DGK1, SFG1, PRO2, ALA1, TEA1, RPA43, RPA190, YOR342C, TYE7, REV1, PUT4, GDS1, PRT1, RPS12, MRS6, GPB1, GDH1, SAM4, DIM1, DIP5,
YPL264C, KEL3, FUM1, RPL36B, YAR1, SUI3, FAS2, YPL229W, NEW1, RPL1A, BMS1, PUS1, NIP7, TYW1, YIG1, CSM4, ETL1, POS5, OYE3, SVS1, CDC60, NOP53, RPL33A, ISU1, ODC1,
RPL5, TAF14, NAN1, IDI1, PEX25, CAR1, SSE1, ELP4, NOG1, SSU1, PDR12, NOP4, PMA2, CIP1, RRP12, CIT3, PDH1, RPA135, CMR3, HTS1, GLN1, VMA13, TIF5, TAH18, YMC1,
FCY1, ROX1, SPE3, TKL1, TEF1, MDM36, SRP54, RPC40, DBF20, MRD1, MRI1, YLH47, ANT1, RRP9, MEP3, RRP15, NOC4, ASN1, PIN3, TDA6, TIF3, DPM1, RPC82, QCR2, ECM1,
ACS1, GEM1, ERV46, CDC19, RBG1, FUN12, POP5, MAK16, PMT2, FUN30, EFB1, ERP1, YAT1, RTG3, ECM21, ATP1, BNA4, RPL32, MAP2, RPL23A, ALG3, YBL081W, ILS1, RPS8A, YBL071C,
AST1, PRS4, COR1, ECM13, FUI1, URA7, RIB1, PET9, YBL028C, NCL1, POP8, ACH1, UTP20, HTB2, HHF1, HHT1, FUR4, OLA1, YPK3, CDS1, RPL4A, HMT1, PDX3, ATP3, QDR3,
TCM62, FMP23, RPS11B, YRO2, TRM7, TIP1, BAP2, RPG1, UBC4, MIS1, SIP4, ARG3, TRL1, SCP160, PRY1, PRY3, NET1, PSF2, ARG2, TDH1, MTR4, HCA4, LYS20, LYS21, AAP1,
ADF1, BIO1

RNA-seq - wt vs TF mutant (indirect evidence; Srinivasan 2020, PMID 33378328). Strain CEN.PK. Condition: Cells cultured for 1h in MM medium (Yeast Nitrogen Base with glucose as a carbon source) + Met (2mM methionine). Genes negatively regulated (145):
RPS6B, RPS9B, YBR190W, YBR191W-A, SLM6, YCR087W, RDS1, YDL228C, RPL35A, RPL41A, YDL152W, BUD30, RPL35B, RPL41B, RPL13A, YDL062W, RPS29B, YDL050C, YDR417C, ECM11, RPS18A, LCD1, RPL12A, MEI4, RPL34A,
RPS24A, RPL23B, RPL22B, RPL2A, RPL29, RPS26A, YGL102C, RPL7A, RPL30, RPS25A, RPL26B, RPL11B, RPS23A, YGR160W, YGR176W, RPS0A, YGR265W, YRF1-3, RPL14B, NOP10, YHR095W, RPC10, RPS4B, MNL1, RPL40A,
RPS24B, EFM4, RPL34B, FAF1, RPL2B, RPS14B, BUD19, RPS21B, YJL135W, YJL107C, YJR071W, RPS4A, RPS21A, MMP1, RPL8B, RPL15A, RPS0B, BUD28, YLR076C, YLR149C-A, YLR184W, YLR198C, RPS28B, RPL38, RPS25B,
YLR339C, RPS29A, YLR400W, HUG1, IMD4, RPS18B, RPS17A, ASC1, RPL13B, YMR193C-A, RPS10B, RPL20A, YMR290W-A, YNL303W, GIS2, SSB2, YNL174W, YNL162W-A, RPL42A, RPL16B, YNL028W, RPC34, NOG2, RPS19A, RPL18A,
YOL079W, YOR146W, RPS28A, LAS17, RPS30B, RPS10A, YOR309C, RPL20B, RAD17, YPL142C, SPO19, RPS6A, RPS9A, RPL21B, YPL068C, RPL43A, YPR044C, RPL11A, RPS23B, KTD1, DFP2, YAR030C, PRM9, KTI11, TOD6,
RPL19B, RPL19A, YBR182C-A, YGL188C-A, YGR240C-A, YKL068W-A, YLR264C-A, DPA10, YOL097W-A, YOR293C-A, YEL053W-A, YFR034W-A, YGL123C-A, YHR070C-A, YIL068W-A, YKL156C-A, YLL044W, YLR120W-A, YLR434C, YMR141W-A

RNA-seq analysis - WT vs TF Deletion (indirect evidence; PMID 37643155). Strain MEP. Condition: YPD,log: Cells were grown in YP + 2% glucose (YPD) at 30°C, 200 rpm and harvested at log phase as a young control. Genes positively regulated (441):
FES1, YMC2, LYS2, PTC4, MAK5, SUP45, RPB5, CNS1, TYR1, ARO4, SHM1, KRR1, RRP7, RRP43, ACL1, YCR087C-A, YDL241W, NOP6, NHP2, TRM8, RPL41A, DHH1, SAS10, RPC53, NOP14,
RPL41B, EXP1, TRM3, BUG1, TSR1, LHP1, PUS9, DBP10, NOP1, YDL012C, YDR029W, ARO3, KRS1, MAK21, VPS41, RRP8, RRP1, ARX1, ALT2, TRM1, DPB4, SWF1, ARO1, CTH1, GIR2,
ACL4, TRM82, SUP35, RVB1, EBS1, GCD6, LYS4, MNN10, YDR274C, ZIP1, NSE3, SRP101, PRO1, SSF2, ASP1, UTP4, YDR341C, SVF1, BCP1, ESF1, UBA2, SXM1, RRP17, TIF35, APT2,
RMT2, IZH1, CAB1, POL5, IES6, MTC7, GCN4, GIM4, NOP16, NUG1, TMA20, GCD11, SMB1, ARB1, SAH1, TPA1, HOM3, HIS1, ALD5, UTP7, TRP2, PRS2, KAP123, RSP5, NSA2,
SPT15, LOC1, GCN20, ZRT1, HXK2, ROK1, ARO2, FLC3, PRP43, NSA1, LSG1, DBP3, OLE1, CGR1, KAP122, LEU1, EFM5, PEX31, TFG2, UPF3, GCD2, VAS1, RRP46, ASK10, NOP7,
PPT1, BTN2, ENP2, NSR1, TIF4631, RBG2, TFG1, HGH1, ELP2, ZPR1, SDA1, BRF1, NOP19, MES1, EFG1, RNH70, PXR1, BIO2, EFM1, PRS3, TCD1, YSC83, ARG4, YHR020W, CUP1-2,
NOP10, NMD2, LRP1, RPF1, GAR1, GEP4, FUR1, RPC10, CRP1, MPC2, NMD3, BAT1, CSS1, MLP2, TPM2, RRT14, HPM1, BMT5, THS1, EFM4, HIS6, FAF1, URM1, SQT1, YVH1,
MGA2, ACO2, PFD1, RPA34, SFH5, ROQ1, RPB4, URA2, MTC1, PAM16, CCT3, NOP9, MPP10, TMA22, ILV3, NUP85, RPA12, LIA1, NPA3, CPA2, URA1, TRP3, DPH2, FAS1, PRS1,
TPO5, EBP2, RPC25, LTV1, SRP21, KTI12, UTP11, RRP14, MMO1, PHD1, NFU1, MAK11, URB1, MRT4, RQT4, GCN3, SHB17, TIF1, UTP30, DRE2, RPF2, RIX7, DRS1, NOC3, CMS1,
BRE2, MEU1, SNF7, FCF2, FYV7, BUD20, REA1, ZRT2, SPE4, DPH5, CBF5, NMT1, PWP1, NOP56, RSA3, YEF3, DBP9, YLR287C, GCD7, CWC24, YLR363W-A, IKI3, RPS29A, RPL31B, INA1,
URA4, IMD3, TSR2, FPR4, LEU3, YML108W, URA5, GIM5, UTP14, SML1, IMD4, APT1, TRM9, TAF4, BUD22, SOK2, CCS1, SUB1, ERB1, ARG7, SEC14, ILV2, ECM16, RRB1, GAT2,
CIN4, TIF34, YMR181C, GUA1, RRP5, RNT1, YHM2, FAA4, RKR1, RSN1, TMA23, HAS1, ELP6, FET4, KRI1, PUS4, CUS2, FOL1, GIS2, NRD1, RPA49, CRS1, SUI1, JJJ1, RIO2,
IPI3, NOP13, GIM3, RPC31, PGA2, AAH1, EAF7, KRE33, RPC19, DBP2, NOP15, YNL095C, TCB2, APJ1, GCD10, NOP2, HRB1, RLP7, RPC34, URK1, ACC1, MPP6, ESF2, BSC5, COS10,
CDC33, BSC6, MDH2, HRP1, ZEO1, IZH4, TRM10, REX4, BRX1, GPD2, ARG1, SPE2, NOP12, TSR4, IZH2, UTP23, SFM1, AKR2, DBP5, RAT1, ETT1, CKA2, TMA46, RKI1, LEU9,
RTC5, RIO1, LEO1, ORT1, SME1, GLN4, ALE1, LIP5, NOC2, RET1, RUD3, ODC2, PUS7, TMA16, FSF1, YTM1, CAF20, RRS1, YOR302W, CPA1, NOP58, ALA1, RPA43, RPA190, REV1,
PRT1, ATF1, SAM4, DIM1, KEL3, YAR1, SUI3, RVB2, FAS2, BMS1, PUS1, NIP7, TYW1, RSA1, NOP53, NAN1, IDI1, ELP3, NOP4, SWI1, RRP12, RPA135, CMR3, TIF6, CCL1,
HTS1, TAH18, FCY1, ROX1, SUA7, RPC40, MRI1, RRP15, CUR1, TIF3, JIP5, RPO26, RPC82, ECM1, FUN12, PRS4, YBL055C, RRT1, URA7, YBL036C, YBL029C-A, YBL028C, NCL1, RFT1, POP8,
UTP20, UBP14, TRM7, MIS1, ARG3, MTR4, HCA4, LYS20, MIN10, YGR027W-B, RUF5-2, LSO2, YPR158W-A, SNR5, MIN9, YHR054C-B

RNA-seq analysis - WT vs TF Deletion (indirect evidence; PMID 37643155). Strain MEP. Condition: YPD,log: Cells were grown in YP + 2% glucose (YPD) at 30°C, 200 rpm and harvested at log phase as a young control. Genes negatively regulated (330):
VID24, AIM3, YSA1, TEF2, ATG42, ARA1, SSE2, EHT1, YPC1, KTR4, DUR12, ROT2, OM14, ARC40, VVS1, ALG7, APE3, PRD1, PDI1, GLK1, AGP1, YCP4, PGK1, ADY3, AIM6,
INH1, DLD1, ARF2, STF1, PCL2, YDL124W, TMA17, YDL086W, MDH3, ARP2, GPM2, MCD1, NTH1, GAL3, ATG31, PST2, TPI1, PST1, SED1, KIN1, HMO1, COQ4, YPR1, BCS1, ARO10,
RVS167, PDR15, GIN4, YRF1-1, YEL077C, DSF1, CYC7, URA3, PMI40, TIR1, PRO3, GAL83, PHM8, GPP2, RNR1, MET6, RAD51, SSA4, AVT6, GCG1, ADK2, BMH1, PDA1, ACT1, GAT1,
LPD1, HSP12, BNA6, KGD4, HXK1, SAP4, MIG2, SIP2, AMS1, VPS73, YGL081W, PNC1, MIG1, STT3, STF2, UGA1, YGR026W, RME1, PIL1, CTT1, YGR111W, CHO2, TDH3, TRX2, TOS2,
BNS1, PHB2, LSC2, ENO1, MTM1, SCW4, YOR1, YRF1-3, ECM29, YSC84, DAP2, RTC3, GRE3, ERP5, APE4, SPL2, ARO9, RTT107, ENO2, GPI16, AIM46, RPN10, YHR219W, GUT2, AXL2,
AYR1, SIM1, COX5B, MAM33, MMF1, TIR3, PAN1, YIR016W, IRC24, HYR1, GTT1, SWE1, CPS1, CIS3, YJL118W, BBC1, TDH2, BNA1, RBH2, PET191, SSC1, ARP3, OPI3, SOD1, PIR1,
APE2, GPM1, NNR2, APE1, HSL1, CWP2, SRX1, MDH1, YNK1, MSN4, FBA1, MDM35, UGP1, PRY2, GAP1, UTH1, ECM4, YLL067C, YLL066C, UBI4, SSA2, TRX1, PDC1, LAM6, EMP46,
GIS3, AHP1, PUT1, PCD1, ASP3-4, TFS1, MSS51, COA4, BNA5, GSY2, HSP60, PIG1, ECM38, MET17, SPH1, PEX30, TMA10, VRP1, RPP0, ATG33, SEC61, NAM2, CCW14, CAR2, YRF1-4,
YRF1-5, YML133C, MSC1, GTR1, COQ5, TUB1, DAK1, RAD52, TSA1, ERV25, YMR027W, CSM3, YTA12, YMR090W, PGM2, YIM1, ICY1, YMR196W, CLN1, GAD1, SCS7, LCB1, PRC1, YMR315W, YRF1-6,
RFA2, TOS6, PCL1, WSC2, MET2, GOR1, ZWF1, PDR16, NNR1, YGP1, SRV2, YNL134C, CPT1, ESBP6, YNL092W, NIS1, MSK1, RNH201, LAT1, POR1, LAP2, PBI2, CIT1, ALG12, ARC35,
MRPS12, VPS68, SHR5, MSH2, ADH1, ATG19, RRT8, ESC8, CSI2, TIR4, HSP10, CYT1, CDC21, LPX1, TCB1, GCY1, LSC1, ELG1, ATG40, PDR5, ISN1, PUP1, DCS2, GSP2, TUF1,
HER1, SRL1, RDL1, FAA1, PMT3, PYK2, NUD1, YRF1-7, CLN2, FLC1, SVS1, PEP4, HHO1, ALD6, PDR12, CAM1, CTF19, IRC15, HST2, LSP1, ATH1, YOP1, CTF4, MEP3, SEC23,
GDH3, BDH2, CDC19, CYS3, ERP2, SSA1, RFA1, YAT1, YBL113C, PRX1, PIM1, ETR1, PDX3, FAT1, ZTA1, RFS1, YBR053C, MRX18, HSP26, ECM33, POL30, PRY1, YJL068C, MPM1, LAS21,
BNA3, TDH1, YPR204W, COQ21, YLR342W-A

RNA-seq analysis - WT vs TF Deletion (indirect evidence; PMID 37643155). Strain MEP. Condition: YPD,48h: Cells were grown in YP + 2% glucose (YPD) at 30°C, 200 rpm and mother cells were harvested 48h after estradiol addition (added at 2h post-inoculation). Genes positively regulated (282):
YSY6, PYC2, OM14, ARO4, RIB5, MIC12, SDH8, MIC10, GRX1, HIS4, AGP1, RVS161, SRD1, MATALPHA2, RPL41A, INH1, UGX2, RPL41B, STF1, RPP1B, HNT1, TMA17, YDL085C-A, BDF2, COX9,
UBC9, STP4, ATP16, YRB1, MIX14, MRH1, ARO3, BAP3, TPI1, PST1, DOS2, PET100, SSS1, ARO1, RUB1, KGD2, HOM2, SDH4, HTB1, HTA1, COX20, YDR248C, PMP3, ATP5, CPR5,
DAD4, TIM11, SKP1, SEM1, ESF1, ATP17, SDH6, EMI1, FPR2, QCR7, HSP31, AFG1, CYC7, MTC7, RIP1, PMP2, GCN4, SBH2, SMB1, CHZ1, EDC2, HOM3, GPP2, ALD5, BMH1,
FMP32, AGX1, HSP12, AIP5, QCR6, KGD4, COX13, COX4, GPG1, YGL108C, PKP2, OLE1, STF2, YGR017W, VMA7, ERV1, FMP48, UPF3, PIL1, SHY1, TPO2, CLC1, CBP4, QCR9, YCH1,
BNS1, LSC2, PXR1, SBP1, QCR10, SOD2, ARG4, INM1, COX6, CUP1-1, CUP1-2, VMA22, PCL5, FUR1, YHR138C, MPC2, GND1, EGD2, AIM20, TPM2, OM45, QDR2, HIS5, NRE1, GON7,
QCR8, SNA3, URA2, ASF1, TMA22, BNA1, CYC1, BNA2, SFC1, CPA2, URA1, MTR2, MCR1, SDH3, HAP4, CWP2, ASK1, VPS24, MAE1, SKA1, ATP7, MIC60, GAP1, CCP1, DAD2,
PCK1, COF1, SDH2, COX12, FCF2, SIC1, PUT1, RNH203, TMA7, ATP14, COX8, URA4, YLR462W, COX14, NDI1, YML119W, ATP18, FPR3, MFT1, YML053C, MCM1, ARG7, NCW1, PKR1, PAI3,
SIP18, MRPL44, YHM2, COA6, HOR7, COX7, TIF11, MRPL33, GLC8, IST1, SUI1, MDG1, SWS2, TPM1, TOM7, COX5A, HHT2, HHF2, YNL018C, PBI2, NOP8, RIB4, RRP40, MDH2, ZEO1,
IZH4, ATP19, MET22, ARG1, RPP2A, MDM38, ETT1, TMC1, CYT1, VPS21, RGS2, LEU9, PFY1, SME1, RPS28A, IES4, LIP5, HIS3, RPB10, AIM41, CDC31, UAF30, YOR302W, VMA4, TYE7,
GDH1, ATP15, ATG41, ISU1, CAR1, ATP4, HTC1, SKS1, MRPS16, ATP20, GLN1, NHP6A, YPR053C, TMH18, YPR099C, MEP3, RRP15, ASN1, TPO3, TDA6, QCR2, CMC2, MOH1, COR1, ECM13,
FUI1, RIB1, YBL029C-A, YBL029W, HTB2, ECM15, HHF1, HHT1, ATP3, TSC3, COQ21, YER053C-A, LSO2, DPI8, YLR157C-C, YLR154C-H, VMA9, KSH1, SPO24, SNR33, YDR524W-C, WIP1, MEO1, RDN5-1, MIN7,
YLR146W-A, RDN5-2, RDN5-3, RDN5-4, RDN5-5, YHR054C-B, YHR052C-B

RNA-seq analysis - WT vs TF Deletion (indirect evidence; PMID 37643155). Strain MEP. Condition: YPD,48h: Cells were grown in YP + 2% glucose (YPD) at 30°C, 200 rpm and mother cells were harvested 48h after estradiol addition (added at 2h post-inoculation). Genes negatively regulated (165):
EXO5, FTH1, YBR284W, YBR292C, PHO89, PAU24, VBA3, YCL021W-A, ADY2, CRF1, AKR1, CCC2, ATO3, PLM2, SAM2, GNP1, FIT1, PAU10, SIT1, URA3, TIR1, RNR1, PTP3, FTR1, PUG1,
PAU5, AFT1, YGL039W, GSC2, YGR035C, VHT1, UTP22, THI4, BUB1, ARN2, ARN1, VMR1, DMA1, ANS1, SPL2, YHR214W, PHO12, PRM2, TIR3, FLO11, INO1, VTC4, SAG1, ANB1, YJR146W,
HMS2, YJR149W, DAN1, PGU1, YKL222C, RRN3, UTH1, YSR3, MMP1, JLP1, FRE6, PAU23, FRE8, ALT1, SUL2, TIS11, ASP3-1, ASP3-4, RFX1, SKG3, FRE1, CPR6, ECM22, ARV1, IRC20,
HAP1, HSP60, BOP2, CTS1, YLR287C, MET17, SPH1, EST2, MMS22, JIP3, MID2, GAS2, CIS1, NMD4, ELO3, CTF3, CRN1, ECM7, SST2, GAB1, PHO84, NTE1, HUG1, FET3, YMR084W,
YMR085W, TRM732, PRM1, MET2, ALP1, AGA1, BIO5, PUL4, BDS1, ENB1, ZPS1, FRE7, ALR1, TIR4, AUS1, ATX2, PDR5, HES1, FIT2, FIT3, FRE5, PAU21, PAU22, PBI1, THI6,
RPS9A, ECM23, VTC3, CTF19, IRC15, CTR1, PHO11, SRO77, SSA3, PDR3, NFT1, YKR104W, YAR009C, YDR034C-D, YBL005W-B, YDR316W-B, YDR365W-B, YER138C, YGR027W-B, YIL082W-A, YJR027W, LSO1, YLR157C-B, YLR035C-A, YLR157C-A,
YLR227W-B, YLR227W-A, YLR285C-A, YMR045C, YNL284C-B, YOR343W-B, YOR343W-A, YAL037C-A, YDR210C-D, YDR261C-D, YJR029W, YMR046C, YMR050C, YNL054W-B, YPR158W-B

RNA-seq analysis - WT vs TF Deletion (indirect evidence; PMID 39566505). Strain BY4741. Condition: RNA-seq was performed in YAPD medium. Cultures were grown to OD600 of ~0.6 and then treated with 0.1% MMS (methyl methanesulfonate) for 60 min before collection. Genes positively regulated (1749):
YAL064W-B, TDA8, VPS15, EXO84, SIF2, YMC2, VID24, AIM3, CMD1, YSA1, CYC8, LYS2, TPS1, VMA2, MEC1, YBR137W, ATG42, IRA1, ADH5, MRPS9, RTC2, YSW1, ARA1, TBS1, APD1,
CDC28, UBS1, TYR1, SSE2, EHT1, YPC1, PGI1, KTR4, MCM7, LDH1, DUR12, NGR1, SDS24, YBP1, PYC2, PCS60, YBR225W, ROT2, OM14, VHC1, THI2, VVS1, HIS7, ARO4, SPO23,
RIB5, MIC12, SDH8, HSM3, PPS1, SAF1, APE3, SUL1, MAL33, MAL31, GEX1, MRC1, PBN1, LRE1, KTA1, POF1, EMC1, YCL042W, GLK1, GRX1, LSB5, HIS4, AGP1, SGF29, ILV6,
CDC10, YCP4, YCR006C, RVS161, ADP1, PGK1, CTO1, HSP30, YCR023C, NPP1, BPH1, RBK1, THR4, ATG15, PTC6, SRB8, KIN82, CDC39, EMA35, YCR101C, RDS1, AAD3, COS7, MPH2, HXT15,
ADY3, GUD1, AIM6, GYP7, BRE4, PTP1, HBT1, GDH2, RTN2, YDL199C, GGC1, SNF3, NUS1, UFD2, VMA1, MRX19, DLD2, DLD1, GLT1, UGA3, UGX2, ATG9, COP1, RGT2, PPH21,
CDC53, STF1, CDC48, YDL124W, HEM25, NUP84, TMA17, QRI1, GET3, UBX3, RAM1, NUR1, NDE2, MDH3, VAM6, RXT3, AHK1, COX9, IDP1, USO1, YDL057W, MCH1, KNH1, STP4, FAD1,
GPR1, ARP2, MRX9, RTK1, DIA3, GPD1, GPM2, OSH2, CDC7, PTC1, ATP16, NTH1, RCR2, SOK1, TRP1, SNQ2, GCV1, VPS54, REG1, YDR029W, MIX14, PST2, MRH1, LYS14, ARO3,
KRS1, BAP3, TPI1, PST1, TGL2, YDR061W, FMP16, TPS2, VPS41, AFR1, ILT1, UBC13, BMH2, STE5, SPO71, TMN2, TRS85, KIN1, SWF1, ARO1, SAC6, FIN1, YDR131C, RGP1, DOP1,
PEX7, KGD2, NUM1, CTH1, HOM2, SAC3, SEC5, SEC7, HSP42, SDH4, NVJ3, CDC1, SND1, CCT6, NUP42, RAV2, COQ4, EBS1, RAD9, MFB1, GTB1, HTB1, ADK1, COX20, LYS4,
FMN1, SEC26, AMD2, PEX5, VHS1, PAM1, RMD5, HSP78, AKR1, PEX10, CCC2, GLO2, DON1, MTH1, GCN2, DPP1, INM2, HRQ1, SRP101, SSD1, CFT1, CPR5, HNT2, PFU1, PMT7,
PIB1, TIM11, SKP1, PEX3, UBX5, SWR1, MSN5, YDR341C, HXT3, PAL1, ATP22, TRP4, GGA1, YPR1, XRS2, VPS74, FRQ1, ATP17, RGA2, ARO10, SAC7, UBA2, IAT4, RPT3, DIT1,
PDR15, ADE8, HKR1, ARO80, SIP1, CAD1, SNX41, RPN9, PPM1, PPZ2, SSN2, PPN1, TSA2, TOM1, UGO1, JIP4, PEX29, PHO8, RIB3, PAC11, PKH1, PSP1, GMC1, GRX2, EMI2,
GRH1, QCR7, APA2, CAB1, HSP31, FDC1, YDR541C, HXT13, HPA3, CAN1, NPR2, HAT2, AFG1, VMA8, FRD1, GLY1, IES6, YEF1, CYC7, BUD16, YEL025C, RIP1, GEA2, PXP1, NPP2,
VAC8, GLC3, GCN4, VAB2, MNN1, SEC3, YER010C, PRE1, PRP22, HEM14, BUD25, FAA2, GPA2, RPN3, YAT2, ZRG8, YER034W, EDC2, PHM8, HVG1, YER039C-A, GLN3, MXR1, ACA1, CAJ1,
ISD11, HOM3, PIC2, HIS1, FCY2, PCL6, CEM1, GPP2, RRT13, RGI1, MOT2, ARG56, ALD5, YER079W, SER3, ILV1, TRP2, MET6, PUP3, SHC1, AST2, SSA4, NUP157, YCK3, RSP5,
VFA1, SAK1, COM2, PMD1, GLC7, MAG1, DDI1, SPI1, BEM2, COG3, YER158C, RAD4, DNF1, RPH1, ADK2, BRR2, GRX4, TMT1, ECM32, BMH1, FMP10, TOG1, COS4, AQY3, EMP47,
FMP32, OTU1, LAM5, YPT1, RPO41, RIM15, AGX1, CAF16, GYP8, BST1, GAT1, YFL019C, LPD1, MDJ1, HSP12, IES1, AUA1, WWM1, BLM10, SEC4, FAR7, CMK1, GSY1, IGD1, FAB1,
LSB3, HIS2, PTR3, MET10, QCR6, OSW7, SAP155, BNA6, KGD4, PRE4, HXK1, IRC7, COS12, YGL262W, YPS5, YGL258W-A, FZF1, RTG2, RMR1, PDE1, KAP114, DOC1, HAP2, MTO1, SEC15,
SAP4, VID30, SDT1, COG1, NIF3, MDM34, CLG1, VAM7, MIG2, SIP2, CHC1, ARO8, MDS3, DSD1, GCN1, COX13, COX4, TPN1, STR3, MND1, GTS1, ATG1, TOS3, XRN1, CUP2,
YIP5, AIM14, ARI1, AMS1, LYS5, PEX14, NUT1, INO80, YGL149W, ARO2, HUL5, YGL140C, PCL10, SNT2, MET13, GPG1, YGL118C, CDC20, SNF4, VPS45, PAN2, NBP35, YGL088W, MMS2, MIY3,
SGF73, YBP2, PKP2, PRM8, ALG13, PNC1, CWH41, TRP5, PGD1, ALK1, ATE1, SCL1, LEU1, PMC1, RPN14, ERP6, ERG26, EFM5, CUL3, STF2, SEC9, MCY1, YGR017W, YGR018C, UGA1,
MTL1, MSP1, ERV1, NQM1, RME1, YGR045C, TAM41, TFC4, FMP48, MUP1, ADE6, VHT1, GID10, ROM1, TWF1, PIL1, CTT1, DBF2, VAS1, ASK10, ESP1, TEL2, MDR1, CLD1, YGR111W,
SHY1, NUP57, YGR122W, ASN2, VSB1, YGR126W, YGR127W, YGR130C, PHB1, CAF130, PRE9, LSB1, TPO2, VPS62, SKN1, RTS3, ERG1, RNR4, UBR1, TYS1, HIP1, PDX1, XKS1, FYV8, SNG1,
PCT1, ADE3, CIR1, SER2, CRM1, HSV2, NAS6, MIC26, YGR237C, PEX21, PFK1, LSC2, CPD1, SOL4, MGA1, RIE1, ENO1, COQ6, GND2, MTM1, APL6, YGR266W, FOL2, SLH1, TAF1,
MAL13, YHL050C, COS8, ARN2, PAU13, MUP3, VMR1, ECM29, OCA5, WSC4, RIM101, AIM17, DUR3, HSE1, OSH7, NEM1, STP2, ERG11, TDA3, YSC84, YSC83, ARG4, DED81, YHR020W, MAS2,
RPN1, DAP2, YHI9, PUT2, DOG2, DOG1, COX6, PAN5, PCL5, ERG7, PPE1, PTC7, IRE1, LAM4, KSP1, RTC3, HXT4, HXT1, HXT5, TRA1, KIC1, SBE22, GRE3, YPT35, TRR2,
ERP5, YHR112C, APE4, CIA2, YHR131C, ECM14, ARO9, YHR138C, CRP1, PEX28, KEL1, TDA11, YAP1801, MPC2, SOL3, PRP8, CDC23, ATG7, STB5, GND1, KOG1, PTH1, ERG9, NVJ1, AIM18,
SMN1, SET5, BAT1, YHR218W, VTH1, CSS1, SOA1, YIL165C, NIT1, YIL163C, COA1, MCM10, SLN1, SSL2, OM45, ASG1, TAO3, KGD1, AYR1, RPI1, HIS5, SDP1, YIL108W, PFK26, SLM1,
XBP1, SGA1, FYV10, PRK1, LYS12, YIL092W, SDS3, RCI37, RPN2, SER33, YIL067C, FIS1, ARC15, SNP1, YIL060W, YIL059C, VHR1, GPP1, PCL7, NEO1, PIG2, PKP1, CST6, CAP2, BCY1,
IRR1, VID28, MNT3, DOT5, EST3, NAS2, CFD1, INP51, MPH1, MET28, DAL7, MGA2, LYS1, NRE1, IRC24, GTT1, YPS6, YIR042C, YJL213W, ACO2, MBB1, UBP12, GON7, QCR8, TPK1,
YJL163C, FMP33, SSY5, FBP26, INO1, ROQ1, YAK1, GLG2, YJL132W, URA2, TRK1, NIT2, MDV1, IME2, GSM1, CHS6, RNR2, BBC1, TPH3, MAD3, CYR1, PRE3, APL1, MHO1, TDH2,
ILV3, BNA1, RBH2, RAV1, RAD26, HUL4, MLO127, OSM1, RAD7, PTK2, NTA1, ARP3, TOR1, OPI3, YJR079W, BIR1, GRR1, JSN1, YJR096W, AIM25, URA8, CPA2, YMR1, PXP2, ENT3,
VPS70, STR2, TTI2, MET5, IML1, HIR3, YJR142W, DAL5, YJR154W, AAD10, MPH3, COS5, FRE2, SRY1, JEN1, OXP1, TRP3, UBA1, CBT1, TOR2, PEX1, PXA2, FAS1, LST4, NNK1,
PIR1, PIR3, APE2, GPM1, NNR2, MCR1, SDH1, RPT1, MRP8, TGL1, APL2, RMA1, MYO3, PMU1, YPK1, SSH4, DGR2, OAC1, YKL107W, AAT1, SEG2, APE1, YJU3, YKL091C, MDH1,
STB6, YNK1, YET1, MNR2, MSN4, FBA1, OAR1, SFK1, DCW1, UGP1, YKL033W-A, MAE1, GPX1, SKA1, CDC16, SPT23, RAM2, ATP7, PUT3, ARC19, UFD4, CAP1, VPS1, HEL1, YKR018C,
ALY1, BCH2, SET3, SPO14, CAF4, GAP1, PLN1, FMP46, HFL1, MRS4, YSR3, DYN1, RHO4, GLG1, TFA2, OAF3, CCP1, MET1, YKR070W, MSA2, MTD1, HBS1, OMA1, TGL4, ESL2,
UBP11, BAS1, SIR1, FLO10, GEX2, HSU1, YLL056C, YCT1, COF1, YBT1, SDH2, VPS13, UBI4, FRA1, ISA1, HSP104, SPA2, DPS1, BPT1, DNM1, YLR001C, IZH3, UBR2, AAT2, ADE16,
RAD5, COX12, STU2, SHM2, FMP25, EMP46, ARP6, ALT1, KIN2, HRT3, REX3, AVL9, TML25, USB1, CKI1, PEP3, GID11, YLR152C, ACS2, YLR162W, MAS1, SEC10, UPS2, APS1, TAG1,
YLR177W, TFS1, ATG26, UPS1, NMT1, QRI5, ENT2, HRD3, MSC3, UCC1, YLR225C, ECM22, BNA5, VPS34, ERF2, IRC20, RCK2, SSP120, SYM1, HAP1, YLR257W, GSY2, LCB5, BOP2, DCS1,
CMG1, ECI1, COQ11, ATP14, YLR297W, ECM38, HRI1, CDC25, ATG39, PEX30, TMA10, CHS5, YLR345W, DIC1, NIT3, TAL1, ILV5, ATG33, ADE13, STE11, MDM30, SSQ1, ARC18, ROM2, VID22,
NAM2, SWC7, VAC14, REH1, STE23, ART10, COX8, SKI2, SFP1, DCK1, TUS1, ECM30, VMA6, HMG2, LEU3, FMP27, COS3, MSC1, NDI1, NGL3, NAB6, ATR1, COQ5, NUP188, TSL1,
VPS9, PRE8, RPM2, WAR1, DAK1, ITT1, HUG1, CMP2, RSE1, USA1, CVM2, GLO1, YML003W, MIX17, PLB1, STB4, FMS1, MAC1, UBC7, PEX12, YMR027W, FAR8, EIS1, IMP2, ARA2,
NUP116, STB2, STV1, ARG7, RIM9, AEP1, ABF2, SEG1, PDL32, YMR090W, AIP1, CTF13, SNO1, SNZ1, MTG1, YMR099C, LAF1, YMR103C, YPK2, PGM2, ILV2, HFD1, FOL3, ASI1, ADE17,
RPL15B, DLT1, GID8, GAT2, RIM11, SIP5, NDE1, YIM1, CVM1, DNF3, MSS11, MLH1, CEP3, ALD3, ALD2, DDR48, ECM5, FPY1, YMR181C, ADD37, GCV2, ICY1, YMR196W, VTI1, ROT1,
PFK2, HFA1, TRS130, ERG8, MRE11, PEP5, BCH1, DFG5, RKR1, GAD1, HOR7, PET111, ROY1, TPS3, YMR262W, CUE1, YMR265C, URA10, PRM15, ATR2, CAT8, GPI12, YKU70, TDA1, PRC1,
YME2, UBP15, TGL3, PRE5, YMR315W, YMR317W, FET4, YMR320W, YMR321C, ERR3, PEX6, MDJ2, SKP2, MON2, RIM21, MSB3, SEC21, GOR1, SEC2, BNI1, PIK1, POL2, SIP3, TEX1, SLA2,
ATG2, LAP3, YNL234W, URE2, ATG4, ADE12, YNL208W, NNR1, YNL195C, YNL194C, CHS1, SRP1, NPR1, MDG1, APC1, FMP41, SKO1, YGP1, ASI2, PGA1, NSG2, YCK2, MEP2, THO2, FPR1,
NRK1, TEP1, FAR11, ESBP6, DCP2, YNL115C, LEU4, MET4, MIC27, RAS2, YNL092W, SAL1, APJ1, MSK1, TOM7, AQR1, VAC7, COX5A, SFB2, COG6, YNL040W, NCE103, HHT2, HHF2, YNL018C,
HEF3, YNL011C, ASI3, SIS1, HRB1, ATO2, ATG3, YNR014W, ACC1, RCF2, SSK2, PPG1, SOL1, EGO4, ARC35, LYS9, POP2, BIO3, YNR065C, YNR066C, DSE4, YNR068C, BSC5, YNR071C, HXT17,
MAN2, AIF1, BDS1, ENB1, HPF1, CTR9, RIB4, ARG8, HRT1, MDH2, HRP1, MCH4, RRI2, MSB4, NDJ1, PKH2, COQ3, HMI1, SPO21, MSH2, DUF1, ADH1, PHM7, ATG34, ATG19,
IRA2, ATP19, RTG1, MET22, APM4, GPD2, ARG1, THI20, DDR2, GAL11, GSH2, RRT8, PSK2, PEX15, YOL036W, OPI10, LAG2, TLG2, CMK2, HRD1, PLB3, MDM12, YSP3, SLG1, RTS1,
ROD1, SHE4, CKB2, GLO4, WHI2, IRC23, VHS3, LPL1, YOR062C, CYT1, TCB1, YVC1, PTC5, CMR2, PIN2, YOR105W, RGS2, LEU9, AZF1, RPT5, GCY1, UBP2, CAT5, ADE2, ORT1,
VPS17, IDH2, SIA1, RUP1, ARP8, LSC1, MDM32, MRPL23, RPB2, ISN1, PNS1, YRR1, GET4, YRM1, DCS2, ALE1, HEM15, SER1, GSP2, ULS1, THI72, LIP5, MRM1, HIS3, AIM41,
STE13, RCN2, ODC2, HER1, MCP1, WTM1, ESA1, DGA1, TUM1, TRE2, RPT4, PNT1, HRK1, TPO4, RIM20, HEM4, FSH3, RDL1, YOR289W, YOR296W, BUD7, YOR302W, CPA1, COT1, FAA1,
LDB19, PRO2, MYO2, SCD5, MIP1, ALA1, KRE5, TEA1, TYE7, PYK2, TFB6, CIR2, PDE2, PRE10, PIP2, YOR365C, GPB1, ALD4, GDH1, ATF1, FRE3, FRE5, PHR1, YOR387C, HSP33,
ERR1, SAM4, PBI1, MDL2, YPL264C, FUM1, CUB1, YPL257W, YAH1, ATG41, YPL247C, CIN2, ENV7, FAS2, USV1, MMT2, FMP40, FLC1, PCL8, CBP3, THI6, RKM1, PGC1, TPK2, AFT2,
OXR1, POS5, UIP4, CUP9, ATG29, SET6, BEM4, PEP4, RAD53, RRD2, YPL150W, PXA1, MKK2, GIP3, ISU1, ODC1, RNY1, VPS30, BEM3, CAR1, GDE1, FMP30, ATG21, PNG1, SSU1,
ATP4, GCR1, YTA6, MFM1, GRX5, PDR12, VPS16, SSN3, PMA2, SKS1, RAD1, CTF19, IRC15, CIP1, TFC8, NCR1, AEP3, LSP1, ULA1, SNF8, YPR003C, AIM45, REC8, HAA1, CMR3,
ATP20, AGC1, YME1, ATH1, APL4, SRO7, HTS1, GLN1, VMA13, PUF2, ATG11, SEC8, BRR1, YMC1, JID1, LTP1, MRL1, GRS2, MDM36, SYT1, PRE2, RPN7, DBF20, RGC1, RRG8,
HOB2, THI22, YPR127W, ANT1, MSS18, MEP3, ASN1, YPR148C, NCE102, NCA2, TPO3, TDA6, GPH1, MMS1, RHO1, MET16, AOS1, GDB1, ATG13, SKI3, QCR2, YPR203W, COX1, AI1, AI2,
AI3, AI4, AI5_ALPHA, HRA1, SNR83, SNR86, ATP6, COB, BI4, OLI1, COX2, COX3, BDH2, BDH1, GPB2, OAF1, AIM2, GEM1, GCV3, FUN19, GIP4, DRS2, PSK1, TPD3, NTG1,
FUN14, SSA1, VPS8, TFC3, SWD1, RFA1, ADE1, UIP3, SWH1, SRO77, PKC1, RTG3, SFT2, ECM21, BNA4, MAP2, TEL1, HOI1, CDC27, PET112, ILS1, SEF1, PRX1, PTC3, SEC17,

Systematic name: YEL009C
Product: amino acid starvation-responsive transcription factor GCN4
